Regulon: PDC2 regulon
Species: Candida glabrata CBS138
Database: YEASTRACT+
Systematic name: CAGL0K10054g
Targets: 5 genes: 0 with DNA binding evidence, 5 with expression evidence, 0 with both
Sign: positive means that the factor raises the gene's expression

YFP - wt vs TF mutant (indirect evidence; PMID 37285346). Strain DG5. Condition: SD medium without thiamine. Genes positively regulated (5):
CAGL0C05071g, PDC5, CAGL0M01166g, PDC1, PMU3
